Dikicioglu2018 - Genome-scale metabolic model of Saccharomyces cerevisiae including comprehensive iron metabolism network (BioModels MODEL1709260000): Streptomycin biosynthesis
Organism: Saccharomyces cerevisiae S288C
2 reactions and 5 genes.
The model assigns no subsystems; reactions are grouped by the KEGG pathway of their KEGG reaction, so a group may be only a fragment of its pathway.

- ATP + D-glucose → ADP + D-glucose 6-phosphate + H+ in the cytoplasm. hexokinase (D-glucose:ATP), encoded by GLK1 or HXK1 or HXK2. PMID 6394965.
- D-glucose 6-phosphate ⇌ D-glucose 1-phosphate in the cytoplasm. phosphoglucomutase, encoded by PGM1 or PGM2. PMID 18042468, 8119301.

Genes: GLK1, HXK1, HXK2, PGM1, PGM2